Nxph1
Organism: Mus musculus
Protein name: Neurexophilin-1

Receptors in cell-cell communication lists:
1. Nrxn1 (Neurexin-1): listed by Baccin 2020, Cain 2020, CellTalkDB, ConnectomeDB2025, LIANA mouse consensus, NicheNet v1, OmniPath ligrecextra, Skelly 2018; inferred from the human pair; stimulation; secreted ligand; curators' verdict: not expressed; PMID 9856994, 31566781, 8699246
2. Nrxn2 (Neurexin-2): listed by Baccin 2020, Cain 2020, CellTalkDB, ConnectomeDB2025, LIANA mouse consensus, NicheNet v1, OmniPath ligrecextra, Skelly 2018; inferred from the human pair; stimulation; secreted ligand; curators' verdict: not expressed; PMID 9856994, 31566781
3. Nrxn3 (Neurexin-3): listed by Baccin 2020, Cain 2020, CellTalkDB, ConnectomeDB2025, NicheNet v1, OmniPath ligrecextra, Skelly 2018; inferred from the human pair; secreted ligand; curators' verdict: not expressed; PMID 9856994, 31566781